Acidic phospholipase A2 2 (Acidic phospholipase A2 2, P15445), Naja naja
============================================================

Lipid metabolism enzyme curated in SwissLipids (SLP:000000937). Curated reactions: 3.

1. 1',3'-bis[1,2-di-(9Z-octadecenoyl)-sn-glycero-3-phospho]-glycerol + H2O => (9Z)-octadecenoate + H+ + 1'-[1,2-di-(9Z-octadecenoyl)-sn-glycero-3-phospho]-3'-[1-(9Z-octadecenoyl)-sn-glycero-3-phospho]-glycerol (RHEA:40464)
2. 1'-[1,2-di-(9Z-octadecenoyl)-sn-glycero-3-phospho]-3'-[1-(9Z-octadecenoyl)-sn-glycero-3-phospho]-glycerol + H2O => H+ + (9Z)-octadecenoate + 1',3'-bis-[1-(9Z-octadecenoyl)-sn-glycero-3-phospho]-glycerol (RHEA:40468)
3. 1-hexadecanoyl-2-(5Z,8Z,11Z,14Z-eicosatetraenoyl)-sn-glycero-3-phosphocholine + H2O => 1-hexadecanoyl-sn-glycero-3-phosphocholine + H+ + (5Z,8Z,11Z,14Z)-eicosatetraenoate (RHEA:40428)